Relations of Homo sapiens FCRL3 in PhosphoSitePlus, through Pathway Commons

FCRL3 has its phosphorylation controlled by SRC [PMID 12051764, 21394647].